Data on one enzyme class from the literature (BRENDA) (part 5 of 6)
Reaction: arachidonate + O2 = (5Z,8Z,10E,14Z)-(12S)-12-hydroperoxyicosa-5,8,10,14-tetraenoate

Ackermann, J.A.; Hofheinz, K.; Zaiss, M.M.; Kroenke, G. The double-edged role of 12/15-lipoxygenase during inflammation and immunity (2017), Biochim. Biophys. Acta, 1862, 371-381 .
Organisms: Mus musculus
Natural substrates and products: arachidonate + O2 -> (5Z,8Z,10E,14Z)-(12S)-12-hydroperoxyicosa-5,8,10,14-tetraenoate; 12/15-LOX generates (5Z,8Z,10E,14Z)-(12S)-12-hydroperoxyicosa-5,8,10,14-tetraenoate and (5Z,8Z,11Z,13E)-(15S)-15-hydroperoxyicosa-5,8,11,13-tetraenoate, when arachidonic acid is the substrate, the enzyme produces small amounts of 15S-HETE and primarily 12S-HETE (ratio of 1:3). In case of linolenic acid as a substrate, 13S-hydroxyoctadecadienoic acid (13S-HODE) is generated via the interstage product 13S-hydroperoxyoctadecadienoic acid (13SHPODE). Inflammatory eicosanoids are produced by eosinophils in a 12/15-LOX dependent manner. Another family of 12/15-LOX products are hepoxilins. They are enzymatic products of the conversion of 12S-HPETE, but can also be produced by non-enzymatic modification of 12S-HPETE or 12RHPETE. In the latter case, hemine or haemoglobin may act as a non-specific catalyst
Substrates and products: the enzymatic peroxidation reaction consists of four consecutive steps: At first a hydrogen atom is stereoselectively abstracted from one of the bisallylic methylene-groups forming an enzyme-bound radical. Secondly one of the two associated cis-double bonds is rearranged and forms a conjugated cis-trans-diene. Consecutively a peroxy radical is produced by inserting molecular oxygen. Finally the radical is reduced by antarafacial re-inserting of a hydrogen atom. The resulting product of this peroxidation reaction depends on the respective fatty acid, which is used as a substrate
Metals and ions: Fe2+ (a non-heme iron in the active side)
Function: evolution (gene ALOX15 encodes for human 15-LOX type 1 and murine 12/15-LOX. Although the encoded enzymes display slightly different specificities (15- versus 12-lipoxygenating activity), these proteins represent evolutionary and functionally closely-related enzymes that share a high degree of sequence similarity. Of note, these 12/15LOXs that are encoded by the ALOX15 genes have separated from other LOXs early during evolution, although they share close biochemical properties with other LOXs such as ALOX12 or ALOX15B); physiological function (12/15-LOX is implicated in the pathogenesis of multiple chronic inflammatory diseases, and its physiologic functions seem to include potent immune modulatory properties that physiologically contribute to the resolution of inflammation and the clearance of inflammation-associated tissue damage. 12/15-LOXs are also involved in the synthesis of lipoxins, which likewise act as anti-inflammatory, pro-resolving mediators. Inflammatory eicosanoids are produced by eosinophils in a 12/15-LOX dependent manner. Docosahexaenoic acid (DHA) is a further substrate of 12/15-LOX. The oxidation of DHA leads to the production of 17S-hydroxy-DHA, an anti-inflammatory mediator, which can be further metabolized into highly active and potent anti-inflammatory resolvins and protectins. 12/15-LOX can metabolize not only free PUFAs, but also PUFAs esterified to membrane-bound phospholipids as well as PUFAs within cholesterol esters. 12/15-LOX-derived mediators as regulators of inflammation, role of 12/15-LOX during inflammation, detailed overview. 12/15-LOX activity in resident macrophages interferes with theMFG-E8-dependent uptake of apoptotic cells (ACs) by inflammatory, immune-competent phagocytes and thereby fosters the non-immunogenic clearance of ACs, whereas 12/15-LOX-derived lipoxins directly increase the non-inflammatory uptake of dying cells. Possible role of 12/15-LOX in atherosclerosis)
Expression: up-regulated (12/15-LOX mRNA expression in cultured aortic smooth muscle cells is upregulated by angiotensin II, ATII. ATII also stimulates production of LOX-derived HETEs in arterial vessels and the kidney)
Source tissue: aortic smooth muscle cell; dendritic cell (immature); eosinophil; epithelial cell; kidney; macrophage (resident peritoneal); not in peripheral monocytes; pancreatic islet; respiratory system; reticulocyte
Subunits: lipoxygenases are composed of a N-terminal beta-barrel domain and a larger C-terminal catalytic domain harboring a non-heme iron in its active side
Cloning: gene ALOX15, located on the short arm of chromosome 11

Yeung, J.; Tourdot, B.E.; Fernandez-Perez, P.; Vesci, J.; Ren, J.; Smyrniotis, C.J.; Luci, D.K.; Jadhav, A.; Simeonov, A.; Maloney, D.J.; Holman, T.R.; McKenzie, S.E.; Holinstat, M. Platelet 12-LOX is essential for FcgammaRIIa-mediated platelet activation (2014), Blood, 124, 2271-2279 .
Organisms: Homo sapiens, Mus musculus
Natural substrates and products: arachidonate + O2 -> (5Z,8Z,10E,14Z)-(12S)-12-hydroperoxyicosa-5,8,10,14-tetraenoate [Mus musculus, Homo sapiens]
Inhibitors (-): ML355 (a selective 12-LOX inhibitor, blocks both FcgammaRIIa-induced platelet aggregation and (5Z,8Z,10E,14Z)-(12S)-12-hydroperoxyicosa-5,8,10,14-tetraenoate production) [Homo sapiens, Mus musculus]
Function: malfunction (pharmacologic inhibition of 12-LOX in human platelets results in significant attenuation of FcgammaRIIa-mediated aggregation. Activation of the FcgammaRIIa receptor leads to immune-mediated thrombosis, which is often life threatening in patients undergoing heparin-induced thrombocytopenia or sepsis. Inhibiting FcgammaRIIa-mediated activation, e.g. by inhibiting the enzyme 12-LOX, in platelets limits thrombosis and is the principal target for prevention of immune-mediated platelet activation) [Homo sapiens]; malfunction (platelets from transgenic mice expressing human FcgammaRIIa but deficient in platelet 12-LOX, fail to form normal platelet aggregates and exhibit deficiencies in Rap1 and aIIbbeta3 activation) [Mus musculus]; platelets from transgenic mice expressing human FcgammaRIIa but deficient in platelet 12-LOX, fail to form normal platelet aggregates and exhibit deficiencies in Rap1 and aIIbbeta3 activation [Homo sapiens]; physiological function (murine platelets require 12-LOX for normal FcgammaRIIa-induced platelet aggregation) [Mus musculus]; physiological function (platelet 12(S)-lipoxygenase (12-LOX), a highly expressed oxylipin-producing enzyme in the human platelet, is an essential component of FcgammaRIIa-mediated thrombosis. Platelet enzyme 12-LOX modulates FcgammaRIIa signaling and is essential for FcgammaRIIa-mediated platelet activation. 12-LOX is essential for FcgammaRIIa-induced phospholipase Cgamma2 activity leading to activation of calcium mobilization, Rap1 and protein kinase C activation, and subsequent activation of the integrin aIIbbeta3. 12-LOX regulates dense and a granule secretion in FcgammaRIIa-activated platelets) [Homo sapiens]
Source tissue: blood platelet (high expression level of 12-LOX) [Mus musculus, Homo sapiens]
Application: medicine (blood platelet enzyme 12-LOX modulates FcgammaRIIa signaling and presents a viable therapeutic target in the prevention of immune-mediated thrombosis) [Homo sapiens]

Suzuki, H.; Kayama, Y.; Sakamoto, M.; Iuchi, H.; Shimizu, I.; Yoshino, T.; Katoh, D.; Nagoshi, T.; Tojo, K.; Minamino, T.; Yoshimura, M.; Utsunomiya, K. Arachidonate 12/15-lipoxygenase-induced inflammation and oxidative stress are involved in the development of diabetic cardiomyopathy (2015), Diabetes, 64, 618-630 .
Organisms: Mus musculus, Mus musculus C57BL/6
Natural substrates and products: arachidonate + O2 -> (5Z,8Z,10E,14Z)-(12S)-12-hydroperoxyicosa-5,8,10,14-tetraenoate [Mus musculus, Mus musculus C57BL/6]
Inhibitors (-): cinnamyl-3,4-dihydroxy-cyanocinnamate [Mus musculus]
Function: malfunction (streptozotocin (STZ)-induced diabetic mice show upregulated expression of 12/15-LOX and inflammatory cytokines such as tumor necrosis factor (TNF)-alpha and nuclear factor (NF)-kappaB in diabetic hearts. Disruption of 12/15-LOX significantly improves STZ-induced cardiac dysfunction and fibrosis. Deletion of 12/15-LOX inhibits the increases of TNF-alpha and NF-kappaB as well as the production of STZ-induced reactive oxygen species in the heart. Administration of N-acetylcysteine in diabetic mice prevents STZ-induced cardiac fibrosis. Neonatal cultured cardiomyocytes exposed to high glucose conditions induce the expression of 12/15-LOX as well as TNF-alpha, NF-kappaB, and collagen markers. These increases are inhibited by treatment of the 12/15-LOX inhibitor. Disruption of 12/15-LOX reduces inflammation, oxidative stress, and fibrosis in the diabetic heart, thereby improving systolic dysfunction. Disruption of 12/15-LOX decreases cardiac inflammation induced by hyperglycemia) [Mus musculus]; metabolism (cardiac 12/15-LOX pathway induced by high glucose condition increases the expression of cardiac inflammation in vitro) [Mus musculus]; physiological function (cardiac 12/15-LOX-induced inflammation and oxidative stress are involved in the development of diabetic cardiomyopathy. 12/15-LOX induces cardiac oxidative stress in the diabetic heart) [Mus musculus]
Expression: up-regulated (expression of 12/15-LOX pathway is upregulated in the diabetic heart) [Mus musculus]
Source tissue: cardiomyocyte [Mus musculus]; heart (expression of 12/15-LOX pathway is upregulated in the diabetic heart) [Mus musculus]
Variants: generation of Alox15-deficient (12/15-LOX KO) mice [Mus musculus]
Application: medicine (the enzyme is a target in treatment of cardiomyopathy) [Mus musculus]

Weisinger, G.; Grafi-Cohen, M.; Hirsh, M.; Knoll, E.; Sharon, O.; Many, A.; Limor, R.; Stern, N. 12S-Lipoxygenase is necessary for human vascular smooth muscle cell survival (2013), Exp. Cell Res., 319, 1586-1593 .
Organisms: Homo sapiens
Natural substrates and products: arachidonate + O2 -> (5Z,8Z,10E,14Z)-(12S)-12-hydroperoxyicosa-5,8,10,14-tetraenoate
Inhibitors (-): baicalein (the 12LO inhibitor induces a 2-2.5fold increase in cell death, which appears to result from apoptosis, as indicated by DNA fragmentation, activation of procaspase 3 to caspase 3 and cytochrome c release from the mitochondria to the cytosol. This apoptosis can be prevented by treatment with the 12LO product, 12 hydroxyeicosatetraenoic acid (12HETE))
Function: malfunction (the 12LO inhibitor induces a 2-2.5fold increase in cell death, which appears to result from apoptosis, as indicated by DNA fragmentation, activation of procaspase 3 to caspase 3 and cytochrome c release from the mitochondria to the cytosol. Human platelet-type 12LO-antisense knockdown, by either plasmid transfection or adeno-associated virus (AAV) infection also induces substantial VSMC death over controls, which can also be prevented by treatment with 12HETE, but not 5HETE. Hence, biochemical 12LO inhibition or 12LO-antisense knockdown in VSMC can induce programmed cell death); physiological function (12-lipoxygenase (12LO) is a dioxygenase enzyme that incorporates molecular oxygen into unsaturated fatty acids such as arachidonic acid at carbon position 12. Arachidonate LOs and their products play an important role in mediating growth factor induced tumor cell proliferation and appear to enhance the growth and migration of vascular smooth muscle cells, VSMC. VSMC proliferation is essential in vascular wall function as well as plaque formation and the inhibition of the renin angiotensin system can induce VSMC apoptosis)
Source tissue: blood platelet; vascular smooth muscle cell

Ho, X.L.; Liu, J.J.; Loke, W.M. Plant sterol-enriched soy milk consumption modulates 5-lipoxygenase, 12-lipoxygenase, and myeloperoxidase activities in healthy adults - a randomized-controlled trial (2016), Free Radic. Res., 50, 1396-1407 .
Organisms: Homo sapiens
Natural substrates and products: leukotriene A4 + O2 -> lipoxin A4 (LTA4 can be converted by the action of platelet 12-lipoxygenase (12-LO) to lipoxin A4 (LXA4))
Function: physiological function (the 5-LO-derived leukotriene A4, LTA4, can be converted by the action of platelet 12-lipoxygenase (12-LO) to lipoxin A4 (LXA4), which exerts potent anti-inflammatory activities and vascular bed-dependent vasodilatory actions. Dietary plant sterols, beta-sitosterol, campesterol, and stigmasterol, in the combination used, can alleviate lipid peroxidation and inflammatory events in vivo. These effects are possibly exerted via the modulation of myeloperoxidase, 5-lipoxygenase, and 12-lipoxygenase activities)
Source tissue: blood platelet

Lieb, D.C.; Brotman, J.J.; Hatcher, M.A.; Aye, M.S.; Cole, B.K.; Haynes, B.A.; Wohlgemuth, S.D.; Fontana, M.A.; Beydoun, H.; Nadler, J.L.; Dobrian, A.D. Adipose tissue 12/15 lipoxygenase pathway in human obesity and diabetes (2014), J. Clin. Endocrinol. Metab., 99, E1713-E1720 .
Organisms: Homo sapiens
Natural substrates and products: arachidonate + O2 -> (5Z,8Z,10E,14Z)-(12S)-12-hydroperoxyicosa-5,8,10,14-tetraenoate
Function: malfunction (ALOX12 expression and its metabolite 12(S)-hydroxyeicosatetraenoic acid are significantly increased in the visceral adipose tissue of type 2 diabetes subjects with body mass index of 21); physiological function (ALOX12 may have a critical role in regulation of inflammation in visceral adipose tissue in obesity and type 2 diabetes. Visceral adipose tissue (VAT) is a key contributor to chronic inflammation in obesity. The 12/15-lipoxygenase pathway (ALOX) is present in adipose tissue (AT) and leads to inflammatory cascades that are causal for the onset of insulin resistance in rodent models of obesity)
Expression: up-regulated (ALOX12 expression and its metabolite 12(S)-hydroxyeicosatetraenoic acid are significantly increased in the visceral adipose tissue of type 2 diabetes subjects with body mass index of 21. ALOX12 expression positively correlated with expression of inflammatory genes encoding IL-6, IL-12a, CXCL10, and lipocalin-2)
Source tissue: adipose tissue (visceral, gene ALOX12 expression positively correlated with expression of inflammatory genes encoding IL-6, IL-12a, CXCL10, and lipocalin-2)
Application: medicine (selective ALOX 12 inhibitors may constitute a good approach to limit adipose tissue inflammation in human obesity)

Rothe, T.; Gruber, F.; Uderhardt, S.; Ipseiz, N.; Roessner, S.; Oskolkova, O.; Blueml, S.; Leitinger, N.; Bicker, W.; Bochkov, V.N.; Yamamoto, M.; Steinkasserer, A.; Schett, G.; Zinser, E.; Kroenke, G. 12/15-Lipoxygenase-mediated enzymatic lipid oxidation regulates DC maturation and function (2015), J. Clin. Invest., 125, 1944-1954 .
Organisms: Homo sapiens, Mus musculus, Mus musculus C57BL/6
Function: malfunction (the cytokine expression profile of Alox15-/- dendritic cells show multiple alterations in comparison to that for wild-type dendritic cells. Alox15/ dendritic cells display a shift in the mRNA and protein expression of different IL-12/IL-23 subunits and increased expression of the IL-23-specific subunit p19, whereas expression of the subunit p40 (shared by IL-12 and IL-23) is unaltered and the IL-12-specific subunit p35 is decreased. Alox15-deficient mice display an increased differentiation of Th17 cells and an aggravation of T celldependent autoimmune responses, Alox15-/- mice reveal significant increase in the expression of the IL-23 subunit p19, whereas expression levels of the IL-12/IL-23 subunits p35 and p40 are not significantly changed) [Mus musculus]; malfunction (the cytokine expression profile of Alox15-/- dendritic cells show multiple alterations in comparison to that for wild-type dendritic cells. Alox15/ dendritic cells display a shift in the mRNA and protein expression of different IL-12/IL-23 subunits and increased expression of the IL-23-specific subunit p19, whereas expression of the subunit p40 (shared by IL-12 and IL-23) is unaltered and the IL-12-specific subunit p35 isdecreased) [Homo sapiens]; physiological function (12/15-lipoxygenase-meditated (12/15-LO-mediated) enzymatic lipid oxidation regulates dendritic cell activation and fine-tunes consecutive T cell responses. 12/15-LO activity determines the dendritic cell activation threshold via generation of phospholipid oxidation products that induce an antioxidative response dependent on the transcription factor NRF2. Dendritic cells comprise a heterogenic group of antigen-presenting cells, which share the ability to prime naive T cells. 12/15-LO regulates the maturation process of human dendritic cell (DC). DC-intrinsic 12/15-LO activity attenuates Th17 T cell differentiation. NRF2 mediates the immune-modulatory effects of 12/15-LO-derived oxidized phospholipids) [Homo sapiens, Mus musculus]
Source tissue: dendritic cell (bone marrow-derived) [Homo sapiens, Mus musculus]; T-lymphocyte [Homo sapiens, Mus musculus]
Variants: generation of enzyme-deficient Alox15-/- mice, phenotype, overview [Mus musculus]

Sun, L.; Xu, Y.W.; Han, J.; Liang, H.; Wang, N.; Cheng, Y. 12/15-Lipoxygenase metabolites of arachidonic acid activate PPARgamma a possible neuroprotective effect in ischemic brain (2015), J. Lipid Res., 56, 502-514 .
Organisms: Rattus norvegicus, Rattus norvegicus Sprague-Dawley
Natural substrates and products: arachidonate + O2 -> (5Z,8Z,10E,14Z)-(12S)-12-hydroperoxyicosa-5,8,10,14-tetraenoate [Rattus norvegicus, Rattus norvegicus Sprague-Dawley]; in the brain, the principal 12/15-LOX metabolites of arachidonate are (5Z,8Z,10E,14Z)-(12S)-12-hydroperoxyicosa-5,8,10,14-tetraenoate and (5Z,8Z,11Z,13E)-(15S)-15-hydroperoxyicosa-5,8,11,13-tetraenoate, cf. EC 1.13.11.33 [Rattus norvegicus, Rattus norvegicus Sprague-Dawley]
Function: physiological function (12/15-lipoxygenase metabolites of arachidonic acid activate PPARgamma, involvement of 12(S)- and 15(S)-hydroperoxyicosatetraenoate in the regulation of PPARgamma following cerebral ischemia and effects on ischemia-induced inflammatory response. 12(S)-HETE and 15(S)-HETE elicit neuroprotection in rats exposed to focal ischemia. PPARgamma is a member of the nuclear hormone receptorfamily of ligand-dependent transcription factors. PPARgamma regulates genes that are implicated in adipocyte differentiation, lipid and glucose metabolism, and insulin sensitivity) [Rattus norvegicus]
Source tissue: brain (increased expression of 12/15-LOX, predominantly in neurons, and elevated production of 12(S)-hydroperoxyicosatetraenoate and 15(S)-hydroperoxyicosatetraenoate in ischemic brain) [Rattus norvegicus]; neuron (primary cortical neurons, increased expression of 12/15-LOX, predominantly in neurons, and elevated production of 12(S)-hydroperoxyicosatetraenoate and 15(S)-hydroperoxyicosatetraenoate in ischemic brain) [Rattus norvegicus]

Ito, H.; Otsuki, A.; Mori, H.; Li, P.; Kinoshita, M.; Kawakami, Y.; Tsuji, H.; Fang, D.; Takahashi, Y. Two new monoterpene glycosides from Qing Shan Lu Shui tea with inhibitory effects on leukocyte-type 12-lipoxygenase activity (2013), Molecules, 18, 4257-4266 .
Organisms: Sus scrofa
Natural substrates and products: arachidonate + O2 -> (5Z,8Z,10E,14Z)-(12S)-12-hydroperoxyicosa-5,8,10,14-tetraenoate
Inhibitors (-): (2E,5E)-7-hydroperoxy-3,7-dimethyl-2,5-octa-dienyl-O-(alpha-L-rhamnopyranosyl)-(1''->3')-(4'''-O-cis-p-coumaroyl)-beta-D-glucopyranoside (liguroside B, NMR spectral analysis); (2E,5E)-7-hydroperoxy-3,7-dimethyl-2,5-octadienyl-O-(alpha-L-rhamnopyranosyl)-(1''->3')-(4'''-O-trans-p-coumaroyl)-beta-D-glucopyranoside (liguroside A, NMR spectral analysis); epigallocatechin gallate; kudingoside B (NMR spectral analysis); Chinese tea Qing Shan Lu Shui, which contains lower catechin levels than the other tested teas, inhibits the enzyme activity, 12-LOX inhibitory activityguided fractionation of the aqueous ethanol extract are used to isolate twp components: monoterpene glycosides liguroside A and liguroside B, i.e. (2E,5E)-7-hydroperoxy-3,7-dimethyl-2,5-octadienyl-O-(alpha-L-rhamnopyranosyl)-(1''->3')-(4'''-O-trans-p-coumaroyl)-beta-D-glucopyranoside and (2E,5E)-7-hydroperoxy-3,7-dimethyl-2,5-octa-dienyl-O-(alpha-L-rhamnopyranosyl)-(1''->3')-(4'''-O-cis-p-coumaroyl)-beta-D-glucopyranoside, respectively. Inhibitory effect on leukocyte-type 12-LOX activity and catechin contents of 12 Chinese teas, overview
IC50: 0.0007 mM for (2E,5E)-7-hydroperoxy-3,7-dimethyl-2,5-octa-dienyl-O-(alpha-L-rhamnopyranosyl)-(1''->3')-(4'''-O-cis-p-coumaroyl)-beta-D-glucopyranoside (pH 7.4, 30°C, recombinant leukocyte-type enzyme); 0.0017 mM for (2E,5E)-7-hydroperoxy-3,7-dimethyl-2,5-octadienyl-O-(alpha-L-rhamnopyranosyl)-(1''->3')-(4'''-O-trans-p-coumaroyl)-beta-D-glucopyranoside (pH 7.4, 30°C, recombinant leukocyte-type enzyme)
Source tissue: leukocyte
pH optimum: 7.4 (assay at)
Temperature optimum: 30 °C (assay at)
Cloning: recombinant overexpression in J774A.1 cells
Purification: recombinant enzyme partiallay from J774A.1 cells

Adel, S.; Karst, F.; Gonzalez-Lafont, A.; Pekarova, M.; Saura, P.; Masgrau, L.; Lluch, J.M.; Stehling, S.; Horn, T.; Kuhn, H.; Heydeck, D. Evolutionary alteration of ALOX15 specificity optimizes the biosynthesis of antiinflammatory and proresolving lipoxins (2016), Proc. Natl. Acad. Sci. USA, 113, E4266-E4275 .
Organisms: Homo sapiens, Homo sapiens neanderthalensis, Homo sapiens subsp. 'Denisova', Pan paniscus, Macaca mulatta, Nomascus leucogenys, Oryctolagus cuniculus, Pan troglodytes, Papio anubis, Pongo abelii, Pongo pygmaeus
Natural substrates and products: arachidonate + O2 -> (5Z,8Z,10E,14Z)-(12S)-12-hydroperoxyicosa-5,8,10,14-tetraenoate [Homo sapiens, Pan paniscus, Oryctolagus cuniculus, Nomascus leucogenys, Pan troglodytes, Pongo pygmaeus, Papio anubis, Macaca mulatta, Pongo abelii, Homo sapiens neanderthalensis, Homo sapiens subsp. 'Denisova']; 15-lipoxygenating ALOX15 orthologs exhibit significantly higher lipoxin-synthesizing capacities than 12-lipoxygenating. Product pattern of primate ALOX15 orthologues, overview [Pan paniscus, Macaca mulatta, Pongo abelii, Homo sapiens neanderthalensis, Homo sapiens subsp. 'Denisova']; 15-lipoxygenating ALOX15 orthologs exhibit significantly higher lipoxin-synthesizing capacities than 12-lipoxygenating. Product pattern of primate ALOX15 orthologues, overview. The wild-type animal produces 14% 12-hydroperoxyicosatetraenoate and 86% 15-hydroperoxyicosatetraenoate [Pongo pygmaeus]; 15-lipoxygenating ALOX15 orthologs exhibit significantly higher lipoxin-synthesizing capacities than 12-lipoxygenating. Product pattern of primate ALOX15 orthologues, overview. The wild-type animal produces 20% 12-hydroperoxyicosatetraenoate and 80% 15-hydroperoxyicosatetraenoate with 135% overall activity compared to the human enzyme activity [Pan troglodytes]; 15-lipoxygenating ALOX15 orthologs exhibit significantly higher lipoxin-synthesizing capacities than 12-lipoxygenating. Product pattern of primate ALOX15 orthologues, overview. The wild-type animal produces 3% 12-hydroperoxyicosatetraenoate and 97% 15-hydroperoxyicosatetraenoate [Oryctolagus cuniculus]; 15-lipoxygenating ALOX15 orthologs exhibit significantly higher lipoxin-synthesizing capacities than 12-lipoxygenating. Product pattern of primate ALOX15 orthologues, overview. The wild-type animal produces 54% 12-hydroperoxyicosatetraenoate and 46% 15-hydroperoxyicosatetraenoate with 76% overall activity compared to the human enzyme activity [Nomascus leucogenys]; 15-lipoxygenating ALOX15 orthologs exhibit significantly higher lipoxin-synthesizing capacities than 12-lipoxygenating. Product pattern of primate ALOX15 orthologues, overview. The wild-type animal produces 78% 12-hydroperoxyicosatetraenoate and 22% 15-hydroperoxyicosatetraenoate with 37% overall activity compared to the human enzyme activity [Papio anubis]; 15-lipoxygenating ALOX15 orthologs exhibit significantly higher lipoxin-synthesizing capacities than 12-lipoxygenating. Product pattern of primate ALOX15 orthologues, overview. The wild-type subject produces 21% 12-hydroperoxyicosatetraenoate and 79% 15-hydroperoxyicosatetraenoate [Homo sapiens]
Substrates and products: prediction of reaction specificity of mammalian ALOX15 orthologues, and reaction specificity of ALOX15 orthologues during late primate evolution [Homo sapiens, Pan paniscus, Oryctolagus cuniculus, Nomascus leucogenys, Pan troglodytes, Pongo pygmaeus, Papio anubis, Macaca mulatta, Pongo abelii, Homo sapiens neanderthalensis, Homo sapiens subsp. 'Denisova']
Function: evolution (mammals (mice, rats, pigs) express 12-lipoxygenating ALOX15 orthologues. 15-lipoxygenating isoforms are found in primates (orangutans, humans), suggesting an evolution of ALOX15 specificity. Other primates (baboons, rhesus monkeys) express 12-lipoxygenating enzymes. Gibbons, which are flanked in evolution by rhesus monkeys (12-lipoxygenating ALOX15) and orangutans (15-lipoxygenating ALOX15), express an ALOX15 ortholog with pronounced dual specificity, an evolution of ALOX15 specificity, which is aimed at optimizing the biosynthetic capacity for antiinflammatory and proresolving lipoxins. Phylogenetic analysis) [Homo sapiens, Pan paniscus, Oryctolagus cuniculus, Nomascus leucogenys, Pan troglodytes, Pongo pygmaeus, Papio anubis, Macaca mulatta, Pongo abelii, Homo sapiens neanderthalensis, Homo sapiens subsp. 'Denisova']; molecular dynamics simulations and quantum mechanics/molecular mechanics calculations [Homo sapiens, Pan paniscus, Oryctolagus cuniculus, Nomascus leucogenys, Pan troglodytes, Pongo pygmaeus, Papio anubis, Macaca mulatta, Pongo abelii, Homo sapiens neanderthalensis, Homo sapiens subsp. 'Denisova']; physiological function (ALOX15-encoded 12/15-lipoxygenase orthologs are implicated in maturational degradation of intracellular organelles and in the biosynthesis of antiinflammatory and proresolving eicosanoids) [Homo sapiens, Pan paniscus, Oryctolagus cuniculus, Nomascus leucogenys, Pan troglodytes, Pongo pygmaeus, Papio anubis, Macaca mulatta, Pongo abelii, Homo sapiens neanderthalensis, Homo sapiens subsp. 'Denisova']
Variants: I417A (naturally occuring mutation, the mutant produces 82% 12-hydroperoxyicosatetraenoate and 18% 15-hydroperoxyicosatetraenoate, in contrast to the wild-type, that produces 14% 12-hydroperoxyicosatetraenoate and 86% 15-hydroperoxyicosatetraenoate) [Pongo pygmaeus]; I417A (naturally occuring mutation, the mutant produces 94% 12-hydroperoxyicosatetraenoate and 6% 15-hydroperoxyicosatetraenoate, in contrast to the wild-type, that produces 15% 12-hydroperoxyicosatetraenoate and 85% 15-hydroperoxyicosatetraenoate) [Homo sapiens]; I418A (naturally occuring mutation, the mutant produces 92% 12-hydroperoxyicosatetraenoate and 8% 15-hydroperoxyicosatetraenoate, in contrast to the wild-type, that produces 3% 12-hydroperoxyicosatetraenoate and 97% 15-hydroperoxyicosatetraenoate) [Oryctolagus cuniculus]; I418A (naturally occuring mutation, the mutant produces exclusively 12-hydroperoxyicosatetraenoate and almost no 15-hydroperoxyicosatetraenoate, in contrast to the wild-type, that produces about equal amounts of both) [Nomascus leucogenys]; I418F (naturally occuring mutation, the mutant produces more 15-hydroperoxyicosatetraenoate compared to 12-hydroperoxyicosatetraenoate, in contrast to the wild-type, that produces about equal amounts of both) [Nomascus leucogenys]; I419A (naturally occuring mutation, the mutant produces exclusively 12-hydroperoxyicosatetraenoate and almost no 15-hydroperoxyicosatetraenoate, in contrast to the wild-type, that produces about 80% 15-hydroperoxyicosatetraenoate) [Pan troglodytes]; M419T (naturally occuring mutation, the mutant produces more 12-hydroperoxyicosatetraenoate compared to 15-hydroperoxyicosatetraenoate, incontrast to the wild-type, inversed substrate specificity) [Homo sapiens]; T594V (naturally occuring mutation, the mutant produces more 12-hydroperoxyicosatetraenoate compared to 15-hydroperoxyicosatetraenoate, incontrast to the wild-type, inversed substrate specificity) [Homo sapiens]
Cloning: sequence comparisons and phylogenetic analysis [Homo sapiens, Pan paniscus, Oryctolagus cuniculus, Nomascus leucogenys, Pan troglodytes, Pongo pygmaeus, Papio anubis, Macaca mulatta, Pongo abelii]

Cole, B.; Lieb, D.; Dobrian, A.; Nadler, J. 12- and 15-lipoxygenases in adipose tissue inflammation (2013), Prostaglandins Other Lipid Mediat., 104-105, 84-92 .
Organisms: Homo sapiens
Natural substrates and products: arachidonate + O2 -> (5Z,8Z,10E,14Z)-(12S)-12-hydroperoxyicosa-5,8,10,14-tetraenoate
Activators (+): the potent vasoconstricting and pro-inflammatory hormone angiotensin II (Ang II) led to increases in leukocyte-type 12-LO mRNA and protein levels, as well as increased enzyme activity
Function: malfunction (disruption of normal 12- and 15-LO function by the inflammatory obese condition promotes adipocyte dysfunction and overall metabolic disease including insulin resistance and diabetes); physiological function (enzyme 12-lipoxygenase is involved in adipose tissue inflammation. The lipoxygenases (LOs) are principal enzymes involved in the oxidative metabolism of polyunsaturated fatty acids, including arachidonic acid. 12- and 15-LO and their lipid metabolites are implicated in the development of insulin resistance and diabetes. Adipose tissue, and in particular visceral adipose tissue, plays a primary role in the development of the inflammation seen in these conditions. 12- and 15-LO and their lipid metabolites act as upstream regulators of many of the cytokines involved in the inflammatory response in adipose tissue. Significant role for 12- and 15-LO function in white adipose tissue adipogenesis and adipocyte health. 12- and 15-LO function in adipogenesis and has anti-inflammatory roles in adipose tissue, detailed overview. Leukocyte-type 12-LO, or 12/15-LO appears to be a key player in the progression of adipocyte dysfunction and resultant systemic decline. 12/15-LO is upregulated in white adipose tissue in the obese state. Increased expression of all of the 12- and 15-LO enzyme isoforms in omental vs. subcutaneous white adipose tissue suggests that the pathways may contribute to the proinflammatory milieu prominently associated with visceral fat in obesity. The potent vasoconstricting and pro-inflammatory hormone angiotensin II (Ang II) led to increases in leukocyte-type 12-LO mRNA and protein levels, as well as increased enzyme activity)
Expression: up-regulated (12/15-LO is upregulated in white adipose tissue in the obese state. The potent vasoconstricting and pro-inflammatory hormone angiotensin II (Ang II) led to increases in leukocyte-type 12-LO mRNA and protein levels, as well as increased enzyme activity)
Source tissue: adipocyte; adipose tissue (visceral adipose tissue. 12/15-LO is upregulated in white adipose tissue in the obese state); leukocyte; pancreatic islet cell

Enzyme: EC 1.13.11.31: arachidonate 12-lipoxygenase.
Ackermann 2017, Protein: Alox15 (P39654)
Ackermann 2017, Names used: 12/15-lipoxygenase; 12/15-LOX; Alox15
Yeung 2014, Protein: ALOX12B (O75342) [Homo sapiens]
Yeung 2014, Names used: 12(S)-lipoxygenase [Mus musculus, Homo sapiens]; 12-LOX [Mus musculus, Homo sapiens]; oxylipin-producing enzyme [Mus musculus, Homo sapiens]
Suzuki 2015, Protein: Alox15 (P39654) [Mus musculus, Mus musculus C57BL/6]
Suzuki 2015, Names used: 12/15-LOX [Mus musculus]; Alox15 [Mus musculus]; arachidonate 12/15-lipoxygenase [Mus musculus]; cardiac 12/15-LOX [Mus musculus]
Weisinger 2013, Protein: ALOX12 (P18054)
Weisinger 2013, Names used: 12LO; 12S-lipoxygenase; 2-lipoxygenase; ALOX12; platelet-type 12LO
Ho 2016, Protein: ALOX12 (P18054)
Ho 2016, Names used: 12-lipoxygenase; 12-LO; platelet 12-lipoxygenase
Lieb 2014, Protein: ALOX15 (P16050)
Lieb 2014, Names used: 12/15 lipoxygenase; ALOX 12; ALOX 12/15
Rothe 2015, Protein: ALOX15 (P16050) [Homo sapiens]; Alox15 (P39654) [Mus musculus, Mus musculus C57BL/6]
Rothe 2015, Names used: 12/15-lipoxygenase [Homo sapiens, Mus musculus]; 12/15-LO [Homo sapiens, Mus musculus]; Alox15 [Homo sapiens, Mus musculus]
Sun 2015, Protein: Alox15 (Q02759) [Rattus norvegicus, Rattus norvegicus Sprague-Dawley]
Sun 2015, Names used: 12/15-lipoxygenase [Rattus norvegicus]; 12/15-LOX [Rattus norvegicus]
Ito 2013, Protein: ALOX15 (P16469)
Ito 2013, Names used: leukocyte-type 12-lipoxygenase; leukocyte-type 12-LOX
Adel 2016, Protein: ALOX15 (P16050) [Homo sapiens]; ALOX15 (F7EPQ4) [Macaca mulatta]; ALOX15 (G1S6D2) [Nomascus leucogenys]; ALOX15 (P12530) [Oryctolagus cuniculus]; H2QBX9 [Pan troglodytes]; A0A096P2G1 [Papio anubis]; ALOX15 (Q5RBE8) [Pongo abelii, Pongo pygmaeus]
Adel 2016, Names used: 12/15-lipoxygenase [Homo sapiens, Pan paniscus, Oryctolagus cuniculus, Nomascus leucogenys, Pan troglodytes, Pongo pygmaeus, Papio anubis, Macaca mulatta, Pongo abelii, Homo sapiens neanderthalensis, Homo sapiens subsp. 'Denisova']; Alox15 [Homo sapiens, Pan paniscus, Oryctolagus cuniculus, Nomascus leucogenys, Pan troglodytes, Pongo pygmaeus, Papio anubis, Macaca mulatta, Pongo abelii, Homo sapiens neanderthalensis, Homo sapiens subsp. 'Denisova']
Cole 2013, Protein: ALOX12 (P18054)
Cole 2013, Names used: 15-lipoxygenase; 15-LO